# 1,2-diacylglycero-3-phosphoethanolamine

SwissLipids class SLM:000055213.
Abbreviation: PE
Synonyms: Phosphatidylethanolamine
Parent class: Glycerophosphoethanolamine
Formula: C7H12NO8PR2
SMILES: [NH3+]CCOP([O-])(=O)OCC(COC([*])=O)OC([*])=O
ChEBI: CHEBI:57613
Subclasses: 1,2-diacyl-sn-glycero-3-phosphoethanolamine
Lipid structures in the class: 6556